Pathway: selenocysteinyl-tRNA(Sec) biosynthesis
Organism: Burkholderia lata (strain ATCC 17760 / DSM 23089 / LMG 22485 / NCIMB 9086 / R18194 / 383)

Class: Aminoacyl-tRNA biosynthesis

Sub-pathway: L-seryl-tRNA(Sec) from L-serine and tRNA(Sec)
Step 1 of 1: Serine--tRNA ligase, gene serS (Bcep18194_A4082), UniProt Q39IN7, EC 6.1.1.11
  tRNA(Ser) + L-serine + ATP = L-seryl-tRNA(Ser) + AMP + diphosphate + H(+) [RHEA:12292]
  tRNA(Sec) + L-serine + ATP = L-seryl-tRNA(Sec) + AMP + diphosphate + H(+) [RHEA:42580]
  Location: Cytoplasm
  Function: Catalyzes the attachment of serine to tRNA(Ser). Is also able to aminoacylate tRNA(Sec) with serine, to form the misacylated tRNA L-seryl-tRNA(Sec), which will be further converted into selenocysteinyl-tRNA(Sec).
  Evidence for the pathway: by sequence model
